Top2a (MGI:MGI:98790)
GO-CAM causal activity model. Organism: Mus musculus.

Annotated activities:
- Top2a has DNA topoisomerase type II (double strand cut, ATP-hydrolyzing) activity [genetic interaction: PMID 7937150]
- Top2a has DNA topoisomerase type II (double strand cut, ATP-hydrolyzing) activity; occurs in spermatocyte; occurs in testis [direct assay: PMID 9094096]
- Top2a has DNA topoisomerase type II (double strand cut, ATP-hydrolyzing) activity; occurs in spermatid; occurs in testis [direct assay: PMID 9094096]
- Top2a acts causally upstream of or within chromosome segregation [direct assay: PMID 7842491]
- Top2a acts causally upstream of or within chromosome condensation [mutant phenotype: PMID 11835580]
- Top2a acts causally upstream of or within positive regulation of transcription by RNA polymerase II [mutant phenotype: PMID 1683482]
- Top2a acts causally upstream of or within embryonic cleavage [mutant phenotype: PMID 11835580]
- Top2a acts causally upstream of or within DNA topological change [direct assay: PMID 9224616]
- Top2a acts causally upstream of or within hematopoietic progenitor cell differentiation [mutant phenotype: PMID 24029230]
- Top2a has protein binding [physical interaction: PMID 31839538]
Other statements:
- DNA topoisomerase type II (double strand cut, ATP-hydrolyzing) activity
- Top2a (located in chromosome, centromeric region (part of embryonic stem cell)) [direct assay: PMID 26919979]
- Top2a (located in condensed chromosome (part of primary oocyte)) [mutant phenotype: PMID 21795393]
- Top2a (located in condensed chromosome) [direct assay: PMID 11835579]
- Top2a (located in nucleolus) [direct assay: PMID 11835579]
- Top2a (located in nucleus (part of spermatid; part of testis)) [direct assay: PMID 9094096]
- Top2a (located in nucleus (part of spermatocyte; part of testis)) [direct assay: PMID 9094096]
- Top2a (located in nucleus) [direct assay: PMID 9224616]